Kinetic measurements of one enzymatic reaction
Homo sapiens: cholestanetriol 26-monooxygenase (EC 1.14.15.15), CYP2R1 (Q6VVX0). Source: Structural analysis of CYP2R1 in complex with vitamin D3 (PMID 18511070).
  forward direction; recombinant; pH 7.4, 37 °C; concentration(1-alpha-Hydroxyvitamin D2) 2.5e-06 to 5e-05 M, concentration(unknown compound) 2.5e-07 M, concentration(NADPH) 0.00025 M, kcat 0.0195 s^-1, Km(1-alpha-Hydroxyvitamin D2) 1.58e-05 M

Reaction: H+ + NADPH + O2 + 1-alpha-Hydroxyvitamin D2 <-> H2O + NADP+ + 1-alpha, 25-Dihydroxyvitamin D2 (SABIO-RK)
MetaNetX Reaction: MNXR131109